Pathway: D-alanine biosynthesis
Organism: Borreliella burgdorferi (strain ATCC 35210 / DSM 4680 / CIP 102532 / B31) (Borrelia burgdorferi)

Class: Amino-acid biosynthesis

Sub-pathway: D-alanine from L-alanine
Step 1 of 1: Alanine racemase, gene alr (BB_0160), UniProt O51182, EC 5.1.1.1
  L-alanine = D-alanine [RHEA:20249]
  Cofactors: pyridoxal 5'-phosphate
  Evidence for the pathway: by sequence model
